Relations of Homo sapiens PDE1C in Recon X, through Pathway Commons
These relations were computed from reaction records, so a cited paper may support only one of the underlying steps.

PDE1C catalyses a step that follows the step catalysed by ADCY1 [PMID 1427768, 1677768, 2001286, 2114169, 3104109, 6328915 and 60 more]; ADCY10 [PMID 1427768, 1677768, 2001286, 2114169, 3104109, 6328915 and 60 more]; ADCY3 [PMID 1427768, 1677768, 2001286, 2114169, 3104109, 6328915 and 61 more]; ADCY4 [PMID 1427768, 1677768, 2001286, 2114169, 3104109, 6328915 and 60 more]; ADCY5 [PMID 1427768, 1677768, 2001286, 2114169, 3104109, 6328915 and 60 more]; ADCY6 [PMID 1427768, 1677768, 2001286, 2114169, 3104109, 6328915 and 60 more]; ADCY7 [PMID 1427768, 1677768, 2001286, 2114169, 3104109, 6328915 and 60 more]; ADCY9 [PMID 1427768, 1677768, 2001286, 2114169, 3104109, 6328915 and 60 more]; GUCY1A1 [PMID 1352257, 7601467, 7761400, 7777544, 7954658, 8786098 and 24 more]; GUCY1A2 [PMID 1352257, 7601467, 7761400, 7777544, 7954658, 8786098 and 24 more]; GUCY1B1 [PMID 1352257, 7601467, 7761400, 7777544, 7954658, 8786098 and 24 more]; GUCY1B2 [PMID 1352257, 7601467, 7761400, 7777544, 7954658, 8786098 and 24 more]; GUCY2C [PMID 1352257, 7601467, 7761400, 7777544, 7954658, 8786098 and 24 more]; GUCY2D [PMID 1352257, 7601467, 7761400, 7777544, 7954658, 8786098 and 24 more]; GUCY2F [PMID 1352257, 7601467, 7761400, 7777544, 7954658, 8786098 and 24 more]; NPR1 [PMID 1352257, 7601467, 7761400, 7777544, 7954658, 8786098 and 24 more].
PDE1C catalyses a step that precedes the step catalysed by AACS [PMID 8884271, 9210593, 9419816, 10725373, 10872825, 10906126 and 14 more]; ACSL1 [PMID 8884271, 9210593, 9419816, 10725373, 10872825, 10906126 and 14 more]; ACSL3 [PMID 8884271, 9210593, 9419816, 10725373, 10872825, 10906126 and 14 more]; ACSL4 [PMID 8884271, 9210593, 9419816, 10725373, 10872825, 10906126 and 14 more]; AK1 [PMID 8884271, 9210593, 9419816, 10725373, 10872825, 10906126 and 13 more]; AK5 [PMID 8884271, 9210593, 9419816, 9434148, 10725373, 10872825 and 14 more]; AK7 [PMID 8884271, 9210593, 9419816, 10725373, 10872825, 10906126 and 13 more]; AKR1A1 [PMID 8786098, 8884271, 9210593, 9419816, 9624146, 9716380 and 12 more]; AKR1B1 [PMID 8786098, 8884271, 9210593, 9419816, 9624146, 9716380 and 12 more]; ALDH1A3 [PMID 8884271, 9210593, 9419816, 10725373, 10872825, 10906126 and 15 more]; ALDH3A1 [PMID 8884271, 9210593, 9419816, 10725373, 10872825, 10906126 and 15 more]; ALDH3B1 [PMID 8884271, 9210593, 9419816, 10725373, 10872825, 10906126 and 15 more]; ALDH3B2 [PMID 8884271, 9210593, 9419816, 10725373, 10872825, 10906126 and 15 more]; AMPD1 [PMID 1400401, 1429593, 2345176, 8562305, 8884271, 9102399 and 26 more]; AMPD2 [PMID 1400401, 1429593, 2345176, 8562305, 8884271, 9102399 and 26 more]; AMPD3 [PMID 1400401, 1429593, 2345176, 8562305, 8884271, 9102399 and 26 more]; BAAT [PMID 8884271, 9210593, 9419816, 10725373, 10872825, 10906126 and 14 more]; FASN [PMID 8884271, 9210593, 9419816, 9759482, 10725373, 10872825 and 16 more]; GMPR [PMID 8188226, 8786098, 8884271, 9210593, 9419816, 9624146 and 12 more]; GMPR2 [PMID 8188226, 8786098, 8884271, 9210593, 9419816, 9624146 and 12 more]; GPD2 [PMID 1924964, 2009071, 2884217, 7341659, 8884271, 9210593 and 18 more]; GUK1 [PMID 8786098, 8884271, 9210593, 9419816, 9624146, 9716380 and 10 more]; LEFTY1 [PMID 438652, 6173037, 8884271, 9210593, 9419816, 10725373 and 18 more]; NT5C2 [PMID 8450671, 8786098, 8884271, 9210593, 9419816, 9624146 and 20 more]; OXSM [PMID 8884271, 9210593, 9419816, 9759482, 10725373, 10872825 and 16 more].
PDE1C catalyses a step that precedes the step catalysed by PRPS1 [PMID 8884271, 9210593, 9419816, 10725373, 10872825, 10906126 and 13 more]; PRPS2 [PMID 8884271, 9210593, 9419816, 10725373, 10872825, 10906126 and 13 more]; PYCR1 [PMID 438652, 6173037, 8884271, 9210593, 9419816, 10725373 and 18 more]; PYCR2 [PMID 438652, 6173037, 8884271, 9210593, 9419816, 10725373 and 18 more]; PYCR3 [PMID 438652, 6173037, 8884271, 9210593, 9419816, 10725373 and 18 more]; SLC27A2 [PMID 8884271, 9210593, 9419816, 10725373, 10872825, 10906126 and 13 more].
PDE1C controls consumption of 3',5'-cyclic AMP(1-) [PMID 8562305, 8884271, 9102399, 9210593, 9371714, 9419816 and 22 more]; 3',5'-cyclic GMP(1-) [PMID 8786098, 8884271, 9210593, 9419816, 9624146, 9716380 and 10 more].
PDE1C controls production of adenosine 5'-monophosphate [PMID 8884271, 9210593, 9419816, 10725373, 10872825, 10906126 and 13 more]; guanosine 5'-monophosphate(2-) [PMID 8786098, 8884271, 9210593, 9419816, 9624146, 9716380 and 10 more].